MNXR154623: Exchange reaction for AM1c-glucuronide in bile

Reaction: AM1c-glucuronide (cyclosporine) [side 1] = AM1c-glucuronide (cyclosporine) [side 2]
Mass and charge balanced. Transport between compartments.

The same reaction in each source database:
- BiGG AM1CGLCitr: AM1c-glucuronide (cyclosporine) [endoplasmic reticulum] = AM1c-glucuronide (cyclosporine) [cytosol]
- BiGG EX_am1cglc_e (Exchange reaction for AM1c-glucuronide in bile): AM1c-glucuronide (cyclosporine) [model boundary] = AM1c-glucuronide (cyclosporine) [extracellular]
- VMH AM1CGLCitr: AM1c-glucuronide (cyclosporine) [cytosol] => AM1c-glucuronide (cyclosporine) [endoplasmic reticulum]
- VMH AM1CGLCt: AM1c-glucuronide (cyclosporine) [extracellular] => AM1c-glucuronide (cyclosporine) [cytosol]
- VMH AM1CGLCtex: AM1c-glucuronide (cyclosporine) [extracellular] => AM1c-glucuronide (cyclosporine) [periplasm]
